A tailoring enzyme of natural product biosynthesis.

Organism: Streptomyces arenae
Cluster: pentalenolactone (MIBiG BGC0000653)
Cofactors: Fe

Reaction 1: oxidation
  C=C1C(=O)OC[C@H]2C(C(=O)O)=CC3CC(C)(C)C[C@@]132 => CC1(C[C@@]23[C@@H](COC(C42OC4)=O)C(C(O)=O)=CC3C1)C [intermediate]
  reaction SMARTS: [#6:1]=[#6:2]1-[#6@@:19]23-[#6@:7](-[#6:8](=[#6:12]-[#6:13]-2-[#6:14]-[#6:15](-[#6:18]\3)(-[#6:17])-[#6:16])-[#6:9](-[#8:11])=[#8:10])/[#6:6]-[#8:5]-[#6:3]-1=[#8:4]>>[#6:16]-[#6:15]1(-[#6:18]\[#6@@:19]23-[#6@@:7](/[#6:6]-[#8:5]-[#6:3](-[#6:2]4-2-[#8]-[#6:1]-4)=[#8:4])-[#6:8](-[#6:9](-[#8:11])=[#8:10])=[#6:12]-[#6:13]-3-[#6:14]-1)-[#6:17]
  evidence: In vitro assay, Knock-out studies; doi:10.1021/bi1019786
Reaction 2: dehydration
  C[C@@H]1C(=O)OC[C@H]2C(C(=O)O)=CC3CC(C)(C)C[C@]312 => C=C1C(=O)OC[C@H]2C(C(=O)O)=CC3CC(C)(C)C[C@@]132 [intermediate]
  reaction SMARTS: [#6:1]\[#6@:2]1-[#6@@:19]23-[#6@:7](-[#6:8](=[#6:12]-[#6:13]-2-[#6:14]-[#6:15](-[#6:18]\3)(-[#6:17])-[#6:16])-[#6:9](-[#8:11])=[#8:10])/[#6:6]-[#8:5]-[#6:3]-1=[#8:4]>>[#6:1]=[#6&H0:2]1-[#6@@:19]23-[#6@:7](-[#6:8](=[#6:12]-[#6:13]-2-[#6:14]-[#6:15](-[#6:18]\3)(-[#6:17])-[#6:16])-[#6:9](-[#8:11])=[#8:10])/[#6:6]-[#8:5]-[#6:3]-1=[#8:4]
  Rhea 34579, EC 1.14.11.36
  evidence: In vitro assay, Knock-out studies; doi:10.1021/bi1019786

References: doi:10.1021/bi1019786

The enzyme is PntD, Non-heme iron-dependent dehydrogenase/oxygenase  (MITE MITE0000058; uniprot E3VWI8, genpept ADO85576.1).